MNXR205468: reaction in the MetaNetX namespace

Reaction: (6Z,9Z,12Z,15Z,18Z)-tetracosapentaenoyl-CoA (MNXM1103884) + (S)-carnitine (MNXM1105736) = CoA (MNXM727276) + Tetracosapentaenoyl carnitine (MNXM9140)
Mass and charge balanced.
Compounds:
- (6Z,9Z,12Z,15Z,18Z)-tetracosapentaenoyl-CoA (MNXM1103884; chebi:74084), C45H68N7O17P3S, charge -4, SMILES CCCCC/C=C\C/C=C\C/C=C\C/C=C\C/C=C\CCCCC(=O)SCCNC(=O)CCNC(=O)[C@H](O)C(C)(C)COP(=O)([O-])OP(=O)([O-])OC[C@H]1O[C@@H](N2C=NC3=C2N=CN=C3N)[C@H](O)[C@@H]1OP(=O)([O-])[O-]
- (S)-carnitine (MNXM1105736; chebi:11060), C7H15NO3, charge 0, SMILES C[N+](C)(C)C[C@@H](O)CC(=O)[O-]
- CoA (MNXM727276; chebi:57287), C21H32N7O16P3S, charge -4, SMILES CC(C)(COP(=O)([O-])OP(=O)([O-])OC[C@H]1O[C@@H](N2C=NC3=C2N=CN=C3N)[C@H](O)[C@@H]1OP(=O)([O-])[O-])[C@@H](O)C(=O)NCCC(=O)NCCS
- Tetracosapentaenoyl carnitine (MNXM9140; biggM:tetpent6crn), C31H51NO4, charge 0, SMILES CCCCCC=CCC=CCC=CCC=CCC=CCCCCC(=O)OC(CC(=O)[O-])C[N+](C)(C)C

The same reaction in each source database:
- VMH HMR_2929: L-Carnitine + tetracosapentaenoyl coenzyme A, n-6 => Coenzyme A + tetracosapentaenoyl carnitine
- VMH TETPENT6CPT1: L-Carnitine + tetracosapentaenoyl coenzyme A, n-6 => Coenzyme A + tetracosapentaenoyl carnitine
- VMH TETPENT6CPT2: Coenzyme A + tetracosapentaenoyl carnitine => L-Carnitine + tetracosapentaenoyl coenzyme A, n-6
